Organism: Opitutus terrae (strain DSM 11246 / JCM 15787 / PB90-1)

Sub-pathway: dimethylallyl diphosphate from (2E)-4-hydroxy-3-methylbutenyl diphosphate
Step 1 of 1: 4-hydroxy-3-methylbut-2-enyl diphosphate reductase, gene ispH (Oter_3652), UniProt B1ZXD4, EC 1.17.7.4
  isopentenyl diphosphate + 2 oxidized [2Fe-2S]-[ferredoxin] + H2O = (2E)-4-hydroxy-3-methylbut-2-enyl diphosphate + 2 reduced [2Fe-2S]-[ferredoxin] + 2 H(+) [RHEA:24488]
  dimethylallyl diphosphate + 2 oxidized [2Fe-2S]-[ferredoxin] + H2O = (2E)-4-hydroxy-3-methylbut-2-enyl diphosphate + 2 reduced [2Fe-2S]-[ferredoxin] + 2 H(+) [RHEA:24825]
  Cofactors: [4Fe-4S] cluster
  Evidence for the pathway: by sequence model

Pathway: dimethylallyl diphosphate biosynthesis (isoprenoid biosynthesis) in Opitutus terrae (strain DSM 11246 / JCM 15787 / PB90-1).
